DTMP biosynthesis via salvage pathway in Escherichia coli O127:H6 (strain E2348/69 / EPEC)

Class: Pyrimidine metabolism

Sub-pathway: dTMP from thymine
Step 1 of 2: Thymidine phosphorylase, gene deoA (E2348C_4680), UniProt B7UR10, EC 2.4.2.4
  thymidine + phosphate = 2-deoxy-alpha-D-ribose 1-phosphate + thymine [RHEA:16037]
  Evidence for the pathway: by sequence model
